Delta(4)-3-oxosteroid 5beta-reductase
Rhea reaction RHEA:14037

Enzyme classification: EC 1.3.1.3, Delta(4)-3-oxosteroid 5beta-reductase
Equation: 4,5beta-dihydrocortisone + NADP(+) = cortisone + NADPH + H(+)
Left side:
- 4,5beta-dihydrocortisone [17,21-dihydroxy-5β-pregnane-3,11,20-trione]: CHEBI:18093; formula C21H30O5, charge 0; SMILES C[C@]12CCC(=O)C[C@H]1CC[C@@H]1[C@@H]2C(=O)C[C@@]2(C)[C@H]1CC[C@]2(O)C(=O)CO
- NADP(+) [NADP(3−)]: CHEBI:58349; formula C21H25N7O17P3, charge -3; SMILES NC(=O)c1ccc[n+]([C@@H]2O[C@H](COP(=O)([O-])OP(=O)([O-])OC[C@H]3O[C@@H](n4cnc5c(N)ncnc54)[C@H](OP(=O)([O-])[O-])[C@@H]3O)[C@@H](O)[C@H]2O)c1
Right side:
- cortisone: CHEBI:16962; formula C21H28O5, charge 0; SMILES C[C@]12CCC(=O)C=C1CC[C@@H]1[C@@H]2C(=O)C[C@@]2(C)[C@H]1CC[C@]2(O)C(=O)CO
- NADPH [NADPH(4−)]: CHEBI:57783; formula C21H26N7O17P3, charge -4; SMILES NC(=O)C1=CN([C@@H]2O[C@H](COP(=O)([O-])OP(=O)([O-])OC[C@H]3O[C@@H](n4cnc5c(N)ncnc54)[C@H](OP(=O)([O-])[O-])[C@@H]3O)[C@@H](O)[C@H]2O)C=CC1
- H(+) [hydron]: CHEBI:15378; formula H, charge 1; SMILES [H+]
Reaction SMILES (left to right): [H][C@]12CC[C@@]3([H])[C@]4([H])CC[C@](O)(C(=O)CO)[C@@]4(C)CC(=O)[C@]3([H])[C@@]1(C)CCC(=O)C2.NC(=O)C1=CC=C[N+]([C@@H]2O[C@H](COP(=O)([O-])OP(=O)([O-])OC[C@H]3O[C@@H](N4C=NC5=C4N=CN=C5N)[C@H](OP(=O)([O-])[O-])[C@@H]3O)[C@@H](O)[C@H]2O)=C1>>[H][C@@]12CC[C@](O)(C(=O)CO)[C@@]1(C)CC(=O)[C@@]1([H])[C@@]2([H])CCC2=CC(=O)CC[C@@]21C.NC(=O)C1=CN([C@@H]2O[C@H](COP(=O)([O-])OP(=O)([O-])OC[C@H]3O[C@@H](N4C=NC5=C4N=CN=C5N)[C@H](OP(=O)([O-])[O-])[C@@H]3O)[C@@H](O)[C@H]2O)C=CC1.[H+]
Status: approved, chemically balanced.
Gene Ontology function: GO:0047787 Delta4-3-oxosteroid 5beta-reductase activity
Cross-references: MetaCyc CORTISONE-BETA-REDUCTASE-RXN; KEGG R02893
Specific form of: a 3-oxo-5beta-steroid + NADP(+) = a 3-oxo-Delta(4)-steroid + NADPH + H(+) (RHEA:54412)

Enzymes curated in Swiss-Prot (6 proteins, 6 organisms):
- Arabidopsis thaliana (Mouse-ear cress): VEP1, 3-oxo-Delta(4,5)-steroid 5-beta-reductase (Q9STX2; experimental; PMID:19166903, PMID:20598327, PMID:22357344)
- Digitalis lanata (Grecian foxglove): 3-oxo-Delta(4,5)-steroid 5-beta-reductase (Q6PQJ9; experimental; PMID:16386278, PMID:18032383)
- Homo sapiens (Human): AKR1D1, Aldo-keto reductase family 1 member D1 (P51857; physiological direction right-to-left; experimental; PMID:18407998, PMID:20522910, PMID:21255593)
- Mus musculus (Mouse): Akr1d1, Aldo-keto reductase family 1 member D1 (Q8VCX1; physiological direction right-to-left; by similarity)
- Oryctolagus cuniculus (Rabbit): AKR1D1, Aldo-keto reductase family 1 member D1 (Q9TV64; physiological direction right-to-left; by similarity)
- Rattus norvegicus (Rat): Akr1d1, Aldo-keto reductase family 1 member D1 (P31210; physiological direction right-to-left; by similarity)

Literature: PMID:22357344, PMID:18032383, PMID:18407998, PMID:11342103, PMID:20598327, PMID:16386278, PMID:18848863, PMID:21255593, PMID:19166903, PMID:20522910
